# coiA to pepF operon

Organism: Bacillus subtilis 168
Source: SubtiWiki

Genes in order:
1. coiA (BSU_11530): unknown
2. pepF (BSU_11540): oligoendopeptidase
